Organism: Homo sapiens
Source: OmniPath curated transcription factor targets

Targets, with the resources that list them (7):
- PPARG (peroxisome proliferator activated receptor gamma): CollecTRI, SIGNOR, TRRUST; PMID 20462215, 22395773
- SNAI2 (snail family transcriptional repressor 2): CollecTRI, ExTRI, NTNU.Curated, SIGNOR, TRRUST; PMID 18588516, 20101232
- AR (androgen receptor): CollecTRI, ExTRI, TRRUST; PMID 16373395, 21720703
- G0S2 (G0/G1 switch 2): CollecTRI, TRRUST; PMID 23098689
- ESR1 (estrogen receptor 1): CollecTRI, ExTRI, TRRUST; PMID 20101232, 22622808, 9702189
- IGFBP3 (insulin like growth factor binding protein 3): CollecTRI, TRRUST; PMID 23098689
- IGF1 (insulin like growth factor 1): CollecTRI, TRRUST; PMID 18193094

Transcription factor: NCOR1 (nuclear receptor corepressor 1)
